EC 1.14.13.211: rifampicin monooxygenase (BRENDA)
Reaction: rifampicin + NAD(P)H + O2 = 2'-N-hydroxyrifampicin + NAD(P)+ + H2O
Class: Oxidoreductases > Acting on paired donors, with incorporation or reduction of molecular oxygen > With NADH or NADPH as one donor, and incorporation of one atom of oxygen into the other donor
Synonyms: RIF-O, rifampicin monooxygenase, RifMO, rox

Hoshino, Y.;, Fujii, S., Shinonaga, H.; Arai, K.; Saito, F.; Fukai, T.; Satoh, H.; Miyazaki, Y.; Ishikawa, J. Monooxygenation of rifampicin catalyzed by the rox gene product of Nocardia farcinica: structure elucidation, gene identification and role in drug resistance (2010), J. Antibiot., 63, 23-28.
Organisms: Nocardia farcinica, Nocardia farcinica IFM 10152
Protein: gene rox [Nocardia farcinica, Nocardia farcinica IFM 10152]
Natural substrates and products: rifampicin + NAD(P)H + O2 -> 2'-N-hydroxyrifampicin + NAD(P)+ + H2O [Nocardia farcinica, Nocardia farcinica IFM 10152]
Cofactors: FAD (enzyme Rox is a probable FAD-dependent monooxygenase because it contains the FAD-binding domain (Pfam accession number PF01494)) [Nocardia farcinica]; NAD(P)H [Nocardia farcinica]
Function: physiological function (the rox gene is capable of initiating rifampicin degradation with another metabolite formation at the first step and having a role as the secondary rifampicin resistance factor in Nocardia farcinica) [Nocardia farcinica]
Variants: the rox gene deletion mutation DELTArox gives no significant influence to the rifampicin resistance of Nocardia farcinica. Transformation with plasmid pKNL027_N05 overexpressing the rox gene markedly raises the rifampicin resistance in the strain with the deletion mutation of the rpoB2 gene as the principal rifampicin resistance determinant. Rifampicin is degraded by the wild-type strain, whereas it remains intact when incubated with the DELTArox strain [Nocardia farcinica]
pH optimum: 7 (assay at) [Nocardia farcinica]
Temperature optimum: 27 °C (assay at) [Nocardia farcinica]
Cloning: gene rox, cloning and expression of wild-type and mutant enzymes in Escherichia coli strains JM109 and BL21(DE3) [Nocardia farcinica]
Names used: rifampicin monooxygenase [Nocardia farcinica]; rox [Nocardia farcinica]

Andersen, S.; Quan, S.; Gowan, B.; Dabbs, E. Monooxygenase-like sequence of a Rhodococcus equi gene conferring increased resistance to rifampin by inactivating this antibiotic (1997), Antimicrob. Agents Chemother., 41, 218-221.
Organisms: Rhodococcus equi, Rhodococcus equi ATCC 14887
Protein: iri (P95598) (gene iri) [Rhodococcus equi, Rhodococcus equi ATCC 14887]
Natural substrates and products: the enzyme from Rhodococcus equi has the ability to inactivate the antibiotic rifampicin via its decomposition and confers low-level rifampin resistance [Rhodococcus equi, Rhodococcus equi ATCC 14887]
Function: physiological function (the enzyme from Rhodococcus equi has the ability to inactivate the antibiotic rifampicin via its decomposition and confers low-level rifampin resistance) [Rhodococcus equi]
Cloning: gene iri, DNA and amino acid sequence determination and analysis, recombinant expression, the gene cloned from the Rhodococcus equi strain ATCC 14887 confers a 10fold increase in resistance to rifampin in Escherichia coli as well as a 25fold increase in Rhodococcus [Rhodococcus equi]

Liu, L.K.; Abdelwahab, H.; Martin Del Campo, J.S.; Mehra-Chaudhary, R.; Sobrado, P.; Tanner, J.J. The structure of the antibiotic deactivating, N-hydroxylating rifampicin monooxygenase (2016), J. Biol. Chem., 291, 21553-21562.
Organisms: Nocardia farcinica, Nocardia farcinica IFM 10152
Protein: rox (Q5YTV5) [Nocardia farcinica, Nocardia farcinica IFM 10152]
Substrates and products: rifampicin + NAD(P)H + O2 -> 2'-N-hydroxyrifampicin + NAD(P)+ + H2O [Nocardia farcinica, Nocardia farcinica IFM 10152]
Cofactors: FAD (NADPH efficiently reduces the FAD only when rifampicin is present, implying that rifampicin binds before NADPH in the catalytic scheme) [Nocardia farcinica]; NADPH (NADPH efficiently reduces the FAD only when rifampicin is present, implying that rifampicin binds before NADPH in the catalytic scheme) [Nocardia farcinica]
Crystal structure: in complex with rifampicin, to 1.8 A resolution. RifMO is a class A flavoprotein monooxygenase and is similar in fold and quaternary structure to MtmOIV and OxyS, in the mithramycin and oxytetracycline biosynthetic pathways, respectively. RifMO dimerizes via the FAD-binding domain to form a bell-shaped homodimer in solution with a maximal dimension of 110 A. The rifampicin naphthoquinone blocks access to the FAD N5 atom [Nocardia farcinica]
Cloning: expression in Escherichia coli [Nocardia farcinica]
Names used: rifampicin monooxygenase [Nocardia farcinica]; RifMO [Nocardia farcinica]; rox [Nocardia farcinica]

Liu, L.K.; Dai, Y.; Abdelwahab, H.; Sobrado, P.; Tanner, J.J. Structural evidence for rifampicin monooxygenase inactivating rifampicin by cleaving its ansa-bridge (2018), Biochemistry, 57, 2065-2068 .
Organisms: Nocardia farcinica, Nocardia farcinica IFM 10152
Protein: rox (Q5YTV5) [Nocardia farcinica, Nocardia farcinica IFM 10152]
Function: metabolism (RIFMO catalyzes the hydroxylation of rifampicin at the C2 atom followed by cleavage of the ansa linkage, which leads to inactivation of the antibiotic by preventing key contacts with the RNA polymerase target) [Nocardia farcinica]
Crystal structure: structure of RIFMO in complex with the hydroxylated rifampicin product, to 2.10 A resolution. Structure shows a breach of the ansa aliphatic chain of rifampicin between naphthoquinone C2 and amide N1 [Nocardia farcinica]
Names used: RifMO [Nocardia farcinica]

Zheng, X.; Liu, X.; Peng, S.; Zhou, Q.; Xu, B.; Yuan, H.; Tang, G. Characterization of the rifamycin-degrading monooxygenase from rifamycin producers implicating its involvement in saliniketal biosynthesis (2020), Front. Microbiol., 11, 971 .
Organisms: Amycolatopsis mediterranei, Salinispora arenicola, Micromonospora sp., Streptomyces sp., Nocardioides dokdonensis
Protein: TP-A0468 [Micromonospora sp.]; TP-A0356 [Streptomyces sp.]
Substrates and products: 16-demethylrifamycin W + NAD(P)H + O2 -> ? + NAD(P)+ + H2O [Amycolatopsis mediterranei, Nocardioides dokdonensis]; 16-demethylrifamycin W + NAD(P)H + O2 -> TP-A0468 ? + NAD(P)+ + H2O [Micromonospora sp.]; rifamycin SV + NAD(P)H + O2 -> ? + NAD(P)+ + H2O [Amycolatopsis mediterranei, Salinispora arenicola, Nocardioides dokdonensis]; rifamycin SV + NAD(P)H + O2 -> TP-A0356 ? + NAD(P)+ + H2O [Streptomyces sp.]; rifamycin SV + NAD(P)H + O2 -> TP-A0468 ? + NAD(P)+ + H2O [Micromonospora sp.]
Names used: rox [Amycolatopsis mediterranei, Salinispora arenicola]; rox Streptomyces sp. TP-A0356 rox [Nocardioides dokdonensis]; rox TP-A0468 [Micromonospora sp.]
Organism: Nocardioides dokdonensis []